Relations of Homo sapiens CD200 in Comparative Toxicogenomics Database, through Pathway Commons
This database curates links between chemicals and genes. Its gene-to-gene pairs are inferred by rule, often only because both genes are linked to the same chemical, so the cited papers may not show a direct effect.

CD200 has its expression controlled by NOG [PMID 27188386].
CD200 has its state changed by ABCB1 [PMID 25728017, 28903495]; ALAD [PMID 16341691, 19515364, 20510440, 28903495, 30025905, 30081045]; ALDH2 [PMID 28212632, 28903495]; BACH1 [PMID 28903495, 36096218]; GCLM [PMID 25728017, 28903495]; GSTT1 [PMID 25728017, 28903495]; HECTD4 [PMID 28212632, 28903495]; MT2A [PMID 22005883, 28903495]; MYL2 [PMID 28212632, 28903495]; SLC11A2 [PMID 25483413, 28903495]; SLC4A7 [PMID 17687451, 28903495]; STIM1 [PMID 24953315, 28903495]; TRPC1 [PMID 24953315, 28903495]; VDR [PMID 19515364, 20692022, 23433214, 28903495].
CD200 is affected by (-)-demecolcine [PMID 23649840]; 17beta-hydroxy-17-methylestra-4,9,11-trien-3-one [PMID 17010675]; 2,2',5,5'-tetrachlorobiphenyl [PMID 36804509]; CGP 52608 [PMID 28238834]; Vincristine [PMID 23649840]; all-trans-retinoic acid [PMID 20488242, 21934132]; bathocuproine disulfonic acid [PMID 15477007]; benzo[a]pyrene [PMID 27901495, 30453624]; bisphenol A [PMID 27685785, 34947998]; carbamazepine [PMID 25979313]; dorsomorphin [PMID 27188386]; doxorubicin [PMID 29803840]; entinostat [PMID 27188386]; ethanol [PMID 28986285]; formaldehyde [PMID 23649840]; ionomycin [PMID 15477007]; ketoconazole [PMID 36621641]; lead(0) [PMID 28903495]; methyl methanesulfonate [PMID 23649840]; nickel atom [PMID 25583101]; nickel sulfate [PMID 22714537]; panobinostat [PMID 26733615]; paracetamol [PMID 29067470]; perfluorononanoic acid [PMID 25812627]; perfluorooctanoic acid [PMID 25812627].
CD200 is affected by phenylmercury acetate [PMID 26272509, 27188386]; phorbol 13-acetate 12-myristate [PMID 15477007]; potassium chromate [PMID 22714537]; pyrrolidine dithiocarbamate [PMID 15477007]; rotenone [PMID 29955902, 32606391]; valproic acid [PMID 23179753, 24383497, 25192806, 25979313, 26272509, 27188386 and 1 more]; vorinostat [PMID 27188386].
CD200 is in a complex with RORA.